Syngap1 (MGI:MGI:3039785)
GO-CAM causal activity model. Organism: Mus musculus.

Annotated activities:
- Syngap1 has GTPase activator activity [direct assay: PMID 15014045]
- Syngap1 acts causally upstream of or within regulation of MAPK cascade [mutant phenotype: PMID 12427827]
- Syngap1 acts causally upstream of or within receptor clustering (occurs in hippocampus; occurs in CNS neuron (sensu Vertebrata); primary input Gria1) [mutant phenotype: PMID 12598599]
- Syngap1 acts causally upstream of or within dendrite development (occurs in CNS neuron (sensu Vertebrata); occurs in hippocampus) [mutant phenotype: PMID 15470153]
- Syngap1 acts causally upstream of or within Ras protein signal transduction [direct assay: PMID 15014045]
- Syngap1 acts causally upstream of or within regulation of synapse structure or activity [mutant phenotype: PMID 15470153]
- Syngap1 acts causally upstream of or within pattern specification process (occurs in barrel cortex) [mutant phenotype: PMID 16452659]
- Syngap1 acts causally upstream of or within visual learning [mutant phenotype: PMID 12427827]
- Syngap1 acts causally upstream of or within regulation of long-term neuronal synaptic plasticity (occurs in hippocampus CA1) [genetic interaction: PMID 12427827]
- Syngap1 acts causally upstream of or within negative regulation of neuron apoptotic process (occurs in hippocampus) [mutant phenotype: PMID 15733080]
- Syngap1 acts causally upstream of or within negative regulation of axonogenesis [direct assay: PMID 15014045]
- Syngap1 acts causally upstream of or within regulation of long-term neuronal synaptic plasticity (occurs in hippocampus) [mutant phenotype: PMID 15781580]
- Syngap1 has protein binding; input Ulk1 [physical interaction: PMID 15014045]
Other statements:
- Syngap1 (located in dendritic shaft (part of barrel cortex; part of CNS neuron (sensu Vertebrata))) [direct assay: PMID 16452659]
- Syngap1 (located in membrane) [direct assay: PMID 15014045]
- Syngap1 (located in postsynaptic density) [direct assay: PMID 17114649]